Type: small molecule
Organism: Homo sapiens

Curated causal relations that act on it:
1. MBOAT7 (Membrane-bound acylglycerophosphatidylinositol O-acyltransferase MBOAT7) down-regulates the quantity of [this small molecule] by chemical modification.
  Evidence (PMID 18772128; in vitro): The cycle of deacylation and reacylation of phospholipids plays a critical role in regulating availability of arachidonic acid for eicosanoid production. The major yeast lysophospholipid acyltransferase, Ale1p, is related to mammalian membrane-bound O-acyltransferase (MBOAT) proteins. MBOAT7 is a lysophosphatidylinositol acyltransferase with remarkable specificity for arachidonoyl-CoA. MBOAT5 and MBOAT7 are particularly susceptible to inhibition by thimerosal. Human neutrophils express mRNA for these four enzymes, and neutrophil microsomes incorporate arachidonoyl chains into phosphatidylinositol, phosphatidylcholine, PS, and phosphatidylethanolamine in a thimerosal-sensitive manner. These results strongly implicate MBOAT5 and MBOAT7 in arachidonate recycling, thus regulating free arachidonic acid levels and leukotriene synthesis in neutrophils.

Regulated entity: acyl-CoA
Identifier: CHEBI:17984